Mecr, mitochondrial trans-2-enoyl-CoA reductase (Rattus norvegicus)

Lipid-related gene in the LIPID MAPS Proteome Database (LMP012595). Gene ID 29470. UniProt Q9Z311.

Synonyms: Nrbf1;
Map Location: 5q36
EC Number: 1.3.1.38
Summary: interacts with PPARalpha and with various nuclear hormone receptors [RGD, Feb 2006]
Catalytic Activity: Acyl-CoA + NADP(+) = trans-2,3-dehydroacyl-CoA + NADPH.
Function: Oxidoreductase with a preference for short and medium chain substrates, including trans-2-hexenoyl-CoA (C6), trans-2- decenoyl-CoA (C10), and trans-2-hexadecenoyl-CoA (C16). May play a role in mitochondrial fatty acid synthesis (By similarity)
Similarity: Belongs to the zinc-containing alcohol dehydrogenase family. Quinone oxidoreductase subfamily
Subcellular Location: Mitochondrion .
Subunit: Homodimer
KEGG pathways: Fatty acid biosynthesis, elongation, mitochondria; Fatty acid elongation; Fatty acid metabolism; Metabolic pathways
GO function: receptor binding (IDA); trans-2-enoyl-CoA reductase (NADPH) activity (ISS); zinc ion binding (IEA)
GO process: fatty acid biosynthetic process (IEA); fatty acid metabolic process (ISS)
GO component: mitochondrion (IDA)
Domains: Alcohol dehydrogenase GroES-like; Alcohol dehydrogenase superfamily, zinc-type; Alcohol dehydrogenase, C-terminal; GroES (chaperonin 10)-like; NAD(P)-binding domain